Candidate Homo sapiens genes, from OCR of the figure and alias matching: ANGPT1, IL1B, LIF, LIFR, IGF1

Caption: Systemic effects of increased adiposity on EC progression. (a) A high level of circulating leptin binds to its receptor OB-R to trigger a signaling pathway as well as recruit pro-angiogenic factors such as VEGF, IL-1β, and LIF to induce cancer progression and metastasis. (b) Increased free fatty acids (FFA), resistin, and decreased adiponectin secretion contribute to insulin resistance, which leads to an increase in insulin synthesis. Hyperinsulinemia is associated with decreased bioavailability of IGFBP and the simultaneous increase in IGF-1 production. Insulin and IGF-1 signal through IR and IGFR respectively to promote EC progression via mTOR activation. (c) Hypertrophied adipocytes secrete an increasing amount of pro-inflammatory cytokines (IL-4, IL-7), ANGPT1, and VEGF to infiltrate endothelial cells, which facilitates angiogenesis. VEGF acts as a key mediator of the EC cell-adipocyte interaction and binds to its receptor, VEGFR2, on the EC cell surface. Phosphorylation of VEGFR2 activates downstream targets and upregulates the mTOR pathway through a high pS6 level.
Paper: The Emerging Role of the Microenvironment in Endometrial Cancer. Subhransu S. Sahoo, et al. Cancers (Basel). 2018 Nov;10(11):408. PMC6266917, F3
Pathway figure: Systemic effects of increased adiposity on EC progression
